Organism: Staphylococcus aureus subsp. aureus USA300_TCH1516
Source: Abasy Atlas

Targets (6):
- USA300HOU_2184, PTS system, lactose-specific IIA component
- USA300HOU_2183, PTS family lactose-N,N-diacetylchitobiose-beta-glucoside (lac) porter component IIBC
- lacG (USA300HOU_2182), 6-phospho-beta-galactosidase
- Sauraur_010100000984, PTS family lactose-N,N-diacetylchitobiose-beta-glucoside (lac) porter component IIA
- Sauraur_010100000979, PTS system, lactose-specific IIBC component
- Sauraur_010100000974, 6-phospho-beta-galactosidase

Regulon: Sauraur_010100001014 regulon
